# AP1 regulon

Organism: Candida glabrata CBS138
Source: YEASTRACT+
Targets: 269 genes: 115 with DNA binding evidence, 195 with expression evidence, 41 with both
Sign: positive means that the factor raises the gene's expression

ChIP (direct evidence; PMID 21156173). Strain CBS138. Condition: H2O2. Genes bound (2):
GPX2, TRR2

ChIP (direct evidence; PMID 27242683). Strain CBS138. Condition: Selenium. Genes bound (115):
ADI1, AHP1, AP1, ARO3, CAGL0A00737g, CAGL0B02343g, CAGL0B02629g, CAGL0C01727g, CAGL0C02519g, CAGL0D01496g, SNF7, CAGL0D01958g, CAGL0D04136g, ROX1, CAGL0D05456g, CAGL0F04257g, RIB1, CAGL0F04521g, CAGL0F04543g, CAGL0F07359g, CAGL0F07513g, CAGL0F08305g, CAGL0G06182g, CAGL0H00704g, CAGL0H05599g,
CAGL0H05951g, CAGL0H06105g, CAGL0H10010g, CAGL0I00374g, CAGL0I00726g, CAGL0I00748g, CAGL0I02574g, CAGL0I04884g, CAGL0I05610g, CAGL0I08635g, CAGL0I08701g, CAGL0J04026g, CAGL0J04048g, CAGL0J09680g, CAGL0J10494g, CAGL0K03531g, CAGL0K05071g, CAGL0K05093g, CAGL0K05995g, CAGL0K08162g, CAGL0K09350g, CAGL0K09372g, CAGL0K10890g, PST2, CAGL0K11880g,
CAGL0L02013g, CAGL0L02959g, CAGL0L03608g, CAGL0L04642g, CAGL0L05258g, CAGL0L05280g, CAGL0L05478g, CAGL0L05742g, CAGL0L06072g, CAGL0L10340g, CAGL0L11572g, CAGL0M02607g, CAGL0M02629g, CAGL0M05819g, CAGL0M08932g, YAP3b, CAGL0M11682g, CAGL0M11902g, CAGL0M11990g, CAGL0M12452g, CAGL0M13211g, CAGL0M13519g, CAGL0M13541g, CCP1, CTA1,
ERG3, ERG6, FLO8, FLR1, FOL3, GAS1, GCY1, GDB1, GPX2, GRE3, GSH1, HEM1, HEM15, HEM2, HIS3, HIS4, HSP60, MAS1, MSN4, MT-I, NCP1, PHO86, PHO91, PWP1, PWP3,
RHR2, RIB4, RLM1, RPN4, SCW4, SKN7, SNF1, SNQ2, STR3, SUR2, TAL1, TRR2, TRX2, TSA1, ZWF1

Northern blot - wt vs TF mutant (indirect evidence; PMID 17046176). Strain CBS138. Condition: Benomyl. Genes positively regulated (1):
FLR1

Microarray analysis - wt vs TF mutant (indirect evidence; PMID 19025642). Strain CBS138. Condition: Fluconazole. Genes positively regulated (1):
CAGL0M11682g

Microarray analysis - wt vs TF mutant (indirect evidence; PMID 21156173). Strain CBS138. Condition: Menadione. Genes positively regulated (26):
ADI1, ALD4, APQ12, AQY1, BNA3, CAGL0G06402g, CAGL0M13541g, COG6, CYT1, ERG8, FBP26, HFD1, IDP1, IRC5, MTQ2, PYC1, REH1, RHO4, RIP1, RML2, SCM4, SPO72, STR3, SUE1, TOS8,
VPS24

Microarray analysis - wt vs TF mutant (indirect evidence; PMID 21156173). Strain CBS138. Condition: O2-. Genes positively regulated (11):
CAGL0C04873g, CAGL0H00660g, CAGL0I02882g, CAGL0M14047g, GPX2, GRX7, OAZ1, PYC1, SMD2, TRR2, TSA1

RT-PCR - wt vs TF mutant (indirect evidence; PMID 25586543). Strain CBS138. Condition: H2O2. Genes positively regulated (1):
EPA2

RT-PCR - wt vs TF overexpression (indirect evidence; PMID 29600281). Strain CBS138. Condition: Control. Genes positively regulated (1):
FLR1

GFP - wt vs TF mutant (indirect evidence; PMID 31654781). Strain BG14. Condition: Oxidative stress (SC + 5 mM H2O2). Genes positively regulated (2):
CAGL0L05258g, TSA1

GFP - wt vs TF mutant (indirect evidence; PMID 37105080). Strain BG14. Condition: SC medium. Genes positively regulated (1):
TRR2

GFP - wt vs TF mutant (indirect evidence; PMID 37105080). Strain BG14. Condition: SC medium + 5mM H2O2. Genes positively regulated (2):
TRR2, TRX2

GFP - wt vs TF mutant (indirect evidence; PMID 37105080). Strain BG14. Condition: SC medium + 30microM menadione (oxidative stress). Genes positively regulated (2):
TRR2, TRX2

GFP - wt vs TF mutant (indirect evidence; PMID 37105080). Strain BG14. Condition: SC medium+ 300microM cumene hydroperoxide (oxidative stress). Genes positively regulated (1):
TRR2

GFP - wt vs TF mutant (indirect evidence; PMID 37105080). Strain BG14. Condition: SC medium+ 300microM t-butyl hydroperoxide (oxidative stress). Genes positively regulated (1):
TRX2

Microarray analysis - wt vs TF mutant (indirect evidence; PMID 19025642). Strain CBS138. Condition: Benomyl. Genes positively regulated (64):
ADH6, ADI1, ALD5, AP1, CAGL0A01089g, TRR1, CAGL0B02519g, CAGL0E00803g, CAGL0E03982g, CAGL0E05192g, CAGL0E05214g, CAGL0F01815g, RIB1, CAGL0F07293g, CAGL0G01122g, CAGL0G01947g, CAGL0G03883g, CAGL0G05632g, CAGL0G07271g, CAGL0H05995g, CAGL0H09680g, CAGL0I00462g, CAGL0I02574g, CAGL0I04884g, CAGL0I08151g,
CAGL0I09394g, CAGL0J00451g, CAGL0J00561g, CAGL0J04048g, CAGL0J07128g, CAGL0K02629g, CAGL0K09702g, CAGL0K10890g, CAGL0K12958g, CAGL0L01507g, CAGL0L02607g, CAGL0L05786g, CAGL0L09537g, CAGL0M04675g, CAGL0M10571g, CAGL0M14047g, CAGL0M14091g, ECM4, FLR1, FRDS1, GCY1, GDB1, GLO1, GLR1, GPD1,
GPX2, GRE2(A), GRE2(B), GSH2, HBN1, HSP31, HXK2, OYE2, PDH1, RIB4, SSA1, TPO1_1, TRR2, YCF1

Microarray analysis - wt vs TF mutant (indirect evidence; PMID 21156173). Strain CBS138. Condition: H2O2. Genes positively regulated (43):
ACP1, AHP1, TRR1, CAGL0C04873g, CAGL0G07271g, CAGL0H00660g, CAGL0I02574g, CAGL0I02882g, CAGL0K12958g, CAGL0M14047g, CCP1, CIR1, CPR6, CTA1, ECM4, GCY1, GDB1, GLO1, GLR1, GPX2, GRE2(B), GRE3, GRX7, HEM15, HSP10,
HSP31, HSP78, MAS1, MRP10, OAZ1, OPI3, PEP4, PKH2, PYC1, RIB4, SCS7, SMD2, TRR2, TRX2, TSA1, UFD1, VPS27, ZWF1

Microarray analysis - wt vs TF mutant (indirect evidence; PMID 27242683). Strain CBS138. Condition: Selenium. Genes positively regulated (71):
ADI1, AHP1, ARO3, AWP2, CAGL0C01749g, CAGL0C03740g, CAGL0D01496g, CAGL0D02112g, CAGL0D05236g, CAGL0E02035g, CAGL0E06292g, CAGL0F00407g, CAGL0F04521g, CAGL0F05709g, CAGL0F07337g, CAGL0G05632g, CAGL0G06182g, CAGL0G07271g, CAGL0H05951g, CAGL0I00462g, CAGL0I00748g, CAGL0I02574g, CAGL0I04290g, CAGL0I07711g, CAGL0J00451g,
CAGL0J00671g, CAGL0J01331g, CAGL0J06402g, CAGL0J09284g, CAGL0J09680g, CAGL0K02629g, CAGL0K03927g, CAGL0K07205g, CAGL0K08206g, CAGL0K09372g, CAGL0K09702g, CAGL0K10890g, CAGL0K11528g, CAGL0K12958g, EFG2, CAGL0L05258g, CAGL0L05720g, CAGL0L05742g, CAGL0L10362g, CAGL0M11682g, CAGL0M12100g, CAGL0M14047g, CCP1, CNB1, CTA1,
EPA6, ERG3, FLR1, FOL3, GCY1, GLO1, GLR1, GPX2, GRE2(B), HEM1, HEM15, HSP31, MAS1, NFU1, PWP1, SCS7, SKN7, SUR2, TRR2, TRX2, TSA1

Microarray analysis - wt vs TF mutant (indirect evidence; PMID 27242683). Strain CBS138. Condition: Selenium. Genes negatively regulated (41):
CAGL0A04829g, CAGL0B00836g, CAGL0C02365g, CAGL0D05082g, CAGL0E00803g, CAGL0E03201g, CAGL0E04004g, CAGL0E05192g, CAGL0E05214g, CAGL0F01111g, CAGL0F04895g, CAGL0F08745g, CAGL0G03883g, CAGL0G05269g, CAGL0H02387g, CAGL0H03707g, CAGL0H04873g, CAGL0I04004g, CAGL0I04328g, CAGL0I10010g, CAGL0J08316g, CAGL0K04367g, CAGL0K04565g, CAGL0K05665g, VPH2,
CAGL0L09361g, SUT2, CAGL0M09713g, FES1, GIT1, GLK1, GRE2(A), HSP78, MET13, MET15, MET28, MET6, MUP1, SSA3, STR3, YPS5

Systematic name: CAGL0H04631g
